Pentose phosphate pathway in Escherichia coli
Subsystem of Escherichia coli str. B substr. BL21(DE3) (BioModels MODEL2408040002), a genome-scale metabolic model of Escherichia coli. It holds 12 reactions and 15 genes.
The model assigns no subsystems; reactions are grouped by the KEGG pathway of their KEGG reaction, so a group may be only a fragment of its pathway.

1. 2-dehydro-3-deoxygluconokinase, EC 2.7.1.178, 2.7.1.45
   2-Dehydro-3-deoxy-D-gluconate + ATP → 2-Dehydro-3-deoxy-D-gluconate 6-phosphate + ADP + H+  (cytosol)
   Genes: kdgK

2. 2-dehydro-3-deoxy-phosphogluconate aldolase, EC 4.1.2.14, 4.1.2.55
   2-Dehydro-3-deoxy-D-gluconate 6-phosphate → Glyceraldehyde 3-phosphate + Pyruvate  (cytosol)
   Genes: eda

3. Transaldolase, EC 2.2.1.2
   Glyceraldehyde 3-phosphate + Sedoheptulose 7-phosphate ⇌ D-Erythrose 4-phosphate + D-Fructose 6-phosphate  (cytosol)
   Genes: talB or talA

4. Transketolase, EC 2.2.1.1
   D-Erythrose 4-phosphate + D-Xylulose 5-phosphate ⇌ D-Fructose 6-phosphate + Glyceraldehyde 3-phosphate  (cytosol)
   Genes: tktA or tktB

5. Glycerate kinase, EC 2.7.1.165, 2.7.1.31
   ATP + (R)-Glycerate → D-Glycerate 2-phosphate + ADP + H+  (cytosol)
   Genes: garK

6. Phosphopentomutase 2 (deoxyribose), EC 5.4.2.7
   2-Deoxy-D-ribose 1-phosphate ⇌ 2-Deoxy-D-ribose 5-phosphate  (cytosol)
   Genes: deoB

7. Deoxyribose-phosphate aldolase, EC 4.1.2.4
   2-Deoxy-D-ribose 5-phosphate → Acetaldehyde + Glyceraldehyde 3-phosphate  (cytosol)
   Genes: deoC

8. Ribose-1,5-bisphosphokinase, EC 2.7.4.23
   ATP + D-Ribose 1,5-bisphosphate → ADP + 5-Phospho-alpha-D-ribose 1-diphosphate  (cytosol)
   Genes: phnN

9. Gluconokinase, EC 2.7.1.12
   ATP + D-Gluconate → 6-Phospho-D-gluconate + ADP + H+  (cytosol)
   Genes: gntK or idnK

10. 6-phosphogluconate dehydratase, EC 4.2.1.12
   6-Phospho-D-gluconate → 2-Dehydro-3-deoxy-D-gluconate 6-phosphate + H2O  (cytosol)
   Genes: edd

11. Phosphogluconate dehydrogenase, EC 1.1.1.351, 1.1.1.44
   6-Phospho-D-gluconate + Nicotinamide adenine dinucleotide phosphate → CO2 + Nicotinamide adenine dinucleotide phosphate - reduced + D-Ribulose 5-phosphate  (cytosol)
   Genes: gnd

12. Ribulose 5-phosphate 3-epimerase, EC 5.1.3.1
   D-Ribulose 5-phosphate ⇌ D-Xylulose 5-phosphate  (cytosol)
   Genes: rpe